(4S,5S)-4,5-dihydroxy-1,2-dithiane
Mus musculus, Comparative Toxicogenomics Database, MeSH C060456

(4S,5S)-4,5-dihydroxy-1,2-dithiane results in increased expression of mRNA:
- Cyp2a5, Hspa5 (PMID 14610226)
- Ugt1a1, Xbp1 (PMID 35341795)

(4S,5S)-4,5-dihydroxy-1,2-dithiane results in increased expression of protein:
- Cyp2a5, Nfe2l2 (PMID 35341795)

(4S,5S)-4,5-dihydroxy-1,2-dithiane results in increased cleavage of protein:
- Casp3 (PMID 35341795)

Interactions in context:
- [CYP2A5 protein co-treated with POR protein] inhibits the reaction [(4S,5S)-4,5-dihydroxy-1,2-dithiane results in increased cleavage of CASP3 protein] (PMID 35341795)
- (4S,5S)-4,5-dihydroxy-1,2-dithiane results in increased expression of and results in increased activity of CYP2A5 protein (PMID 14610226)
- [CYP2A5 protein co-treated with POR protein] inhibits the reaction [(4S,5S)-4,5-dihydroxy-1,2-dithiane results in increased expression of UGT1A1 mRNA] (PMID 35341795)
- [CYP2A5 protein co-treated with POR protein] inhibits the reaction [(4S,5S)-4,5-dihydroxy-1,2-dithiane results in increased splicing of XBP1 mRNA] (PMID 35341795)
